hordatine biosynthesis (MetaCyc pathway; reactions matched in BKMS-react)

- agmatine N4-coumaroyltransferase (EC 2.3.1.64) [Arabidopsis thaliana ACT]; no enzyme assigned: 4-coumaroyl-CoA + agmatine = CoA + N-(4-guanidinobutyl)-4-hydroxycinnamamide
   note: natural substrates
   ids: KEGG R01617; MetaCyc AGMATINE-N4-COUMAROYLTRANSFERASE-RXN; SABIO-RK 1762; BRENDA BR44065
- no enzyme assigned: 4-coumaroylagmatine + hydrogen peroxide = hordatine A + H2O
   note: natural substrates
   ids: MetaCyc RXN-11292
Gene names in square brackets are Swiss-Prot proteins with that EC number.